surfeit locus 1 family protein
KEGG ortholog K14998
Symbol: SURF1, SHY1

Diseases:
- Charcot-Marie-Tooth disease (H00264)
- Cytochrome c oxidase (COX) deficiency (H01368)

Functional classification:
- KEGG Orthology (KO) > Brite Hierarchies > Protein families: genetic information processing > Mitochondrial biogenesis
- Mitochondrial biogenesis > Mitochondrial quality control factors > Mitochondrial respiratory chain complex assembly factors > Complex-IV assembly factors

Genes in model organisms:
- Homo sapiens (human): SURF1
- Mus musculus (house mouse): Surf1
- Drosophila melanogaster (fruit fly): Surf1
- Caenorhabditis elegans (nematode): sft-1
- Saccharomyces cerevisiae (budding yeast): SHY1
- Arabidopsis thaliana (thale cress): AT1G48510, SURF1
- Rattus norvegicus (rat): Surf1
- Danio rerio (zebrafish): surf1
- Schizosaccharomyces pombe (fission yeast): shy1
- Oryza sativa japonica (Japanese rice): 4331968
- Pseudomonas aeruginosa PAO1: PA0110

Cross-references:
- COG: COG3346
- TC: 3.D.4.8

References:
- Mick DU et al. Shy1 couples Cox1 translational regulation to cytochrome c oxidase assembly. EMBO J 26:4347-58 (2007) doi:10.1038/sj.emboj.7601862
- Bestwick M et al. Analysis of Leigh syndrome mutations in the yeast SURF1 homolog reveals a new member of the cytochrome oxidase assembly factor family. Mol Cell Biol 30:4480-91 (2010) doi:10.1128/MCB.00228-10
